Protein: Hnrnpa1 (heterogeneous nuclear ribonucleoprotein A1)
Species: Rattus norvegicus
Database: PhosphoSitePlus regulatory sites
Protein type: Nuclear export; RNA splicing; RNA-binding; Spliceosome
UniProt: P04256

Modified sites with a known effect (3):
- S95 phosphorylation: RAVSREDsQRPGAHL | function: activity, inhibited | PMID 7727389
- S192 phosphorylation: EMASASSsQRGRSGS | function: activity, inhibited | PMID 7727389
- S199 phosphorylation: SQRGRSGsGNFGGGR | function: activity, inhibited | PMID 7727389
